Organism: Listeria monocytogenes serotype 1/2a (strain 10403S)

Member: 1,4-dihydroxy-2-naphthoyl-CoA hydrolase, gene menI (LMRG_02730), UniProt A0A0H3GEM5, EC 3.1.2.28
  1,4-dihydroxy-2-naphthoyl-CoA + H2O => 1,4-dihydroxy-2-naphthoate + CoA + H(+) [RHEA:26309] PMID:33619030
  Evidence for the pathway: experimental (PMID:33619030)

Pathway: menaquinone biosynthesis (quinol/quinone metabolism) in Listeria monocytogenes serotype 1/2a (strain 10403S).
